Reaction catalysed:
- 5-guanidino-2-oxopentanoate + S-adenosyl-L-methionine = (3R)-5-guanidino-3-methyl-2-oxopentanoate + S-adenosyl-L-homocysteine + H(+)
Rhea reactions: 5-guanidino-2-oxopentanoate + S-adenosyl-L-methionine = (3R)-5-guanidino-3-methyl-2-oxopentanoate + S-adenosyl-L-homocysteine + H(+) (RHEA:32663)
Pathways recorded on its proteins:
- Antibiotic biosynthesis (2)

Swiss-Prot proteins (2 in 2 organisms):
- Pseudomonas syringae pv. syringae: mrsA (D5FKJ3)
- Streptomyces arginensis: argN (M1T9N7)

This is EC 2.1.1.243, 5-guanidino-2-oxopentanoate (3R)-methyltransferase.
Other names: 2-ketoarginine methyltransferase
Class: Transferases (EC 2.-.-.-) > Transferring one-carbon groups (EC 2.1.-.-) > Methyltransferases (EC 2.1.1.-)
Comments:
- The enzyme is involved in production of the rare amino acid (3R)-3-methyl-L-arginine.
- The compound is used by the epiphytic bacterium Pseudomonas syringae pv. syringae as an antibiotic against the related pathogenic species Pseudomonas savastanoi pv. glycinea.
- Other bacteria incorporate the compound into more complex compounds such as the peptidyl nucleoside antibiotic arginomycin.
